EC 2.1.1.77: protein-L-isoaspartate(D-aspartate) O-methyltransferase (BRENDA) (part 1 of 5)
Reaction: S-adenosyl-L-methionine + protein L-isoaspartate = S-adenosyl-L-homocysteine + protein L-isoaspartate alpha-methyl ester
Class: Transferases > Transferring one-carbon groups > Methyltransferases
Synonyms: D-aspartyl/L-isoaspartyl methyltransferase, EC 2.1.1.24, HPIMT, IAMT, isoaspartyl protein carboxyl-O-methyltransferase, L-aspartyl/L-isoaspartyl protein methyltransferase, L-IAMT, L-isoaspartate O-methyltransferase, L-isoaspartyl (D-aspartyl) O-methyltransferase, L-isoaspartyl methyltransferase, L-isoaspartyl O-methyltransferase, L-isoaspartyl protein carboxyl methyltransferase, L-isoaspartyl-O-methyltransferase, L-isoaspartyl/D-aspartyl O-methyltransferase, L-isoaspartyl/D-aspartyl protein carboxyl methyltransferase, methyltransferase, protein (D-aspartate), PCM, PCM-1, PCMT, PCMT1, PIMT, PIMT1, PIMT2, PIMT2 TISIalphaomega, PIMT2 TISIalphapsi, PIMT2 TISIbetapsi, PIMT2 TISIIalphaomega, PIMT2 TISIIalphapsi, PIMT2 TISIIbetapsi, PIMT2 TISIIIalphaomega, PIMT2 TISIIIalphapsi, PIMT2 TISIIIbetapsi, PIMT2', protein (L-isoaspartate) O-methyltransferase, protein carboxyl methyltransferase type II, protein D-aspartate methyltransferase, protein isoaspartate methyltransferase, protein isoaspartyl carboxyl O-methyltransferase, protein isoaspartyl methyltransferase, protein isoaspartyl methyltransferase 1, protein L-isoaspartate (D-aspartate) O-methyltransferase, protein L-isoaspartate methyltransferase, protein L-isoaspartate O-methyltransferase, protein L-isoaspartyl (D-aspartyl) methyltransferase, protein L-isoaspartyl (D-aspartyl) O-methyltransferase, protein L-isoaspartyl methyl transferase, protein L-isoaspartyl methyltransferase, protein L-isoaspartyl methyltransferase1, protein L-isoaspartyl methyltransferase2, protein L-isoaspartyl-O-methyltransferase, protein L-isoaspartyl/D-aspartyl O-methyltransferase, protein repair L-isoaspartyl methyltransferase, protein repair L-isoaspartyl methyltransferase 1, protein-beta-aspartate O-methyltransferase, protein-L-isoaspartate (D-aspartate) O-methyltransferase, protein-L-isoaspartate methyltransferase, protein-L-isoaspartate O-methyltransferase, protein-L-isoaspartyl methyltransferase, StoPIMT, type II methyltransferase

Protein in Homo sapiens: human [Johnson 1985, Ota 1987, Gilbert 1988, Ota 1988, Ingrosso 1989, Lowenson 1990, Fu 1991, Ingrosso 1991, Brennan 1994, Boivin 1995, Mudgett 1996, Ichikawa 1998, O'Connor 1998, DeVry 1999, Niewmierzycka 1999, Thapar 2000, Thapar 2001, Ryttersgaard 2002, Smith 2002, Thapar 2002]; human; HeLa cells [Lowenson 2001]; studied in [Lapointe 2005, Lamarre 2008, Furuchi 2009, Alfaro 2008, Fanelus 2008, Kosugi 2008, Pyun 2009, Cournoyer 2009, Cimmino 2008, Waegner 2008, Liu 2012, Furuchi 2010, Lee 2012, Dutta 2012, Park 2012, Yan 2013, Biterge 2014, Kimura 2017, Lyon 2018, Ogasawara 2016, Saito 2016, Ouanouki 2016, Ouazia 2015, Kim 2018]; PCMT1 (P22061) [Rutherford 2009, Oda 2015]
Natural substrates and products in Homo sapiens: S-adenosyl-L-methionine + protein L-isoaspartate -> S-adenosyl-L-homocysteine + protein L-isoaspartate alpha-methyl ester [Johnson 1985, Ota 1987, Gilbert 1988, Ota 1988, Ingrosso 1989, Lowenson 1990, Fu 1991, Ingrosso 1991, Brennan 1994, Boivin 1995, Mudgett 1996, Ichikawa 1998, O'Connor 1998, Niewmierzycka 1999, Thapar 2000, Lowenson 2001, Thapar 2001, Ryttersgaard 2002, Smith 2002, Thapar 2002, Rutherford 2009, Dutta 2012, Park 2012, Yan 2013, Oda 2015]; S-adenosyl-L-methionine + protein L-isoaspartate -> S-adenosyl-L-homocysteine + protein L-isoaspartate alpha-methyl ester [Biterge 2014, Kimura 2017, Lyon 2018, Ogasawara 2016, Saito 2016, Ouanouki 2016, Ouazia 2015, Kim 2018]; S-adenosyl-L-methionine + protein L-isoaspartate -> S-adenosyl-L-homocysteine + protein L-isoaspartate alpha-methyl ester (involved in the repair of age-damaged proteins, aspartyl and asparginyl residues that are susceptible to deamidation, isomerization and racemization) [DeVry 1999]; S-adenosyl-L-methionine + protein L-isoaspartate -> S-adenosyl-L-homocysteine + protein L-isoaspartate alpha-methyl ester (repair enzyme that acts upon damaged proteins bearing abnormal aspartyl residues) [Lapointe 2005]; S-adenosyl-L-methionine + protein L-isoaspartate -> S-adenosyl-L-homocysteine + protein L-isoaspartate alpha-methyl ester (PCMT catalyzes methyl esterification of the free alpha-carboxyl group at the isoaspartyl site, thus initiating the repair of the abnormal protein through the conversion of the isopeptide bond into a normal alpha-peptide bond) [Cimmino 2008]; S-adenosyl-L-methionine + protein D-aspartate -> S-adenosyl-L-homocysteine + protein D-aspartate methyl ester [Furuchi 2010, Park 2012, Yan 2013, Oda 2015]; S-adenosyl-L-methionine + protein L-isoaspartate -> S-adenosyl-L-homocysteine + protein L-isoaspartate methyl ester [Furuchi 2010]; S-adenosyl-L-methionine + acid trehalase D-aspartate -> S-adenosyl-L-homocysteine + acid trehalase D-aspartate methyl ester [Dutta 2012]; protein L-Asp and protein D-isoaspartate are no substrates [Oda 2015]; S-adenosyl-L-methionine + histone H4 D-aspartate -> S-adenosyl-L-homocysteine + histone H4 D-aspartate methyl ester [Biterge 2014]
Substrates and products in Homo sapiens: S-adenosyl-L-methionine + protein D-aspartate -> S-adenosyl-L-homocysteine + protein D-aspartate beta-methyl ester [Ota 1987, Lowenson 1990, Fu 1991, Ingrosso 1991, Thapar 2000, Thapar 2002]; S-adenosyl-L-methionine + beta-101-lysozyme -> S-adenosyl-L-homocysteine + ? [Lowenson 1990]; S-adenosyl-L-methionine + GFDL-isoD-GGGVG -> S-adenosyl-L-homocysteine + ? [Lowenson 1990]; S-adenosyl-L-methionine + KASA (isoD) LAKY -> S-adenosyl-L-homocysteine + ? [Lowenson 1990]; S-adenosyl-L-methionine + KQVV-isoD-SAYEVIK -> S-adenosyl-L-homocysteine + ? [Lowenson 1990]; S-adenosyl-L-methionine + LSH-isoD-GY-Cya-L -> S-adenosyl-L-homocysteine + ? [Lowenson 1990]; S-adenosyl-L-methionine + LSH-isoD-GYCL -> S-adenosyl-L-homocysteine + ? [Lowenson 1990]; S-adenosyl-L-methionine + native lysozyme -> S-adenosyl-L-homocysteine + ? [Lowenson 1990]; S-adenosyl-L-methionine + ovalbumin -> S-adenosyl-L-homocysteine + ? [Lowenson 1990, Fu 1991, Ichikawa 1998, Thapar 2000, Thapar 2001, Thapar 2002]; S-adenosyl-L-methionine + synapsin I -> S-adenosyl-L-homocysteine + ? [Lowenson 1990]; S-adenosyl-L-methionine + VYP-isoD-CA -> S-adenosyl-L-homocysteine + ? [Lowenson 1990]; S-adenosyl-L-methionine + VYP-isoD-Cya-G -> S-adenosyl-L-homocysteine + ? [Lowenson 1990]; S-adenosyl-L-methionine + VYP-isoD-DA -> S-adenosyl-L-homocysteine + ? [Lowenson 1990]; S-adenosyl-L-methionine + VYP-isoD-GA -> S-adenosyl-L-homocysteine + ? [Lowenson 1990]; S-adenosyl-L-methionine + WM-isoD-F-NH2 -> ? [Lowenson 1990]; S-adenosyl-L-methionine + YVS-isoD-G-Cya-G -> S-adenosyl-L-homocysteine + ? [Lowenson 1990]; S-adenosyl-L-methionine + YVS-isoD-GCG -> S-adenosyl-L-homocysteine + ? [Lowenson 1990]; S-adenosyl-L-methionine + YVS-isoD-GDG -> S-adenosyl-L-homocysteine + ? [Lowenson 1990]; native E. coli histidine phosphocarrier protein is no substrate [Brennan 1994]; S-adenosyl-L-methionine + histidine phosphocarrier protein (isoAsp-38) -> S-adenosyl-L-homocysteine + ? [Brennan 1994]; S-adenosyl-L-methionine + histidine phosphocarrier protein-1 (isoAsp-38) -> ? [Brennan 1994]; S-adenosyl-L-methionine + histidine phosphocarrier protein-2 (isoAsp-12,-38) -> S-adenosyl-L-homocysteine + ? [Brennan 1994]; S-adenosyl-L-methionine + HPr-2 (isoAsp-12,-38) -> ? [Brennan 1994]; S-adenosyl-L-methionine + KMK-isoD-TDSEEEIR -> S-adenosyl-L-homocysteine + ? [Brennan 1994]; S-adenosyl-L-methionine + T1-isoAsp-12 -> S-adenosyl-L-homocysteine + ? [Brennan 1994]; S-adenosyl-L-methionine + T4-isoAsp-38 -> S-adenosyl-L-homocysteine + ? [Brennan 1994]
Substrates and products in Homo sapiens: S-adenosyl-L-methionine + V2-isoAsp-12 -> S-adenosyl-L-homocysteine + ? [Brennan 1994]; S-adenosyl-L-methionine + V4-isoAsp-38 -> S-adenosyl-L-homocysteine + ? [Brennan 1994]; S-adenosyl-L-methionine + VYP-L-isoAsp-GA -> S-adenosyl-L-homocysteine + ? [Brennan 1994]; S-adenosyl-L-methionine + YVS-isoAsp-GHG -> S-adenosyl-L-homocysteine + ? [Brennan 1994]; S-adenosyl-L-methionine + KASA (isoD) LAKY -> S-adenosyl-L-homocysteine + ? (synthetic methyl acceptor) [Ichikawa 1998]; S-adenosyl-L-methionine + VYP (isoD) HA -> S-adenosyl-L-homocysteine + ? [Ichikawa 1998]; S-adenosyl-L-methionine + calmodulin -> S-adenosyl-L-homocysteine + ? [O'Connor 1998, Lowenson 2001]; S-adenosyl-L-methionine + protein L-isoaspartate -> S-adenosyl-L-homocysteine + protein L-isoaspartate alpha-methyl ester [DeVry 1999, Furuchi 2009, Alfaro 2008, Fanelus 2008, Kosugi 2008, Pyun 2009, Waegner 2008]; S-adenosyl-L-methionine + KASA-L-isoAsp-LAKY -> S-adenosyl-L-homocysteine + ? [Thapar 2000, Thapar 2001, Thapar 2002]; S-adenosyl-L-methionine + VYP-L-isoAsp-HA -> S-adenosyl-L-homocysteine + ? [Thapar 2000, Thapar 2001, Thapar 2002]; S-adenosyl-L-methionine + KASA (D-Asp) LAKY -> S-adenosyl-L-homocysteine + ? [Thapar 2002]; S-adenosyl-L-methionine + N-succinyl-AAVA-p-nitroanilide -> S-adenosyl-L-homocysteine + ? [Thapar 2002]; S-adenosyl-L-methionine + 7-nitro-2,1,3-benzoxadiazole-delta sleep-inducing peptide-L-isoaspartate -> S-adenosyl-L-homocysteine + 7-nitro-2,1,3-benzoxadiazole-delta sleep-inducing peptide-L-isoaspartate alpha-methyl ester [Furuchi 2009]; S-adenosyl-L-methionine + KASA-iso-L-Asp-LAKY -> ? [Alfaro 2008]; S-adenosyl-L-methionine + delta sleep-inducing peptide -> ? [Kosugi 2008]; S-adenosyl-L-methionine + delta-sleep-inducing peptide L-isoaspartate -> S-adenosyl-L-homocysteine + delta-sleep-inducing peptide L-aspartate alpha-methyl ester [Cournoyer 2009]; S-adenosyl-L-methionine + actin L-isoaspartate -> S-adenosyl-L-homocysteine + actin L-isoaspartate alpha-methyl ester [Cimmino 2008]; S-adenosyl-L-methionine + Bcl-xL L-isoaspartate -> S-adenosyl-L-homocysteine + Bcl-xL L-isoaspartate alpha-methyl ester [Cimmino 2008]; S-adenosyl-L-methionine + Hsp70 L-isoaspartate -> S-adenosyl-L-homocysteine + Hsp70 L-isoaspartate alpha-methyl ester [Cimmino 2008]; S-adenosyl-L-methionine + Hsp90 L-isoaspartate -> S-adenosyl-L-homocysteine + Hsp90 L-isoaspartate alpha-methyl ester [Cimmino 2008]; S-adenosyl-L-methionine + ovalbumin L-isoaspartate -> S-adenosyl-L-homocysteine + ovalbumin L-isoaspartate alpha-methyl ester [Cimmino 2008]
Substrates and products in Homo sapiens: S-adenosyl-L-methionine + protein D-isoaspartate -> S-adenosyl-L-homocysteine + protein D-isoaspartate alpha-methyl ester [Liu 2012]; S-adenosyl-L-methionine + 7-nitro-2,1,3-benzoxadiazole-labeled delta sleep-inducing peptide L-isoaspartate -> S-adenosyl-L-homocysteine + 7-nitro-2,1,3-benzoxadiazole-labeled delta sleep-inducing peptide L-isoaspartate methyl ester [Furuchi 2010]; S-adenosyl-L-methionine + protein p53 -> S-adenosyl-L-homocysteine + ? (the enzyme mediates methylation of protein p53 at isoaspartate residues 29 and 30) [Lee 2012]; S-adenosyl-L-methionine + histone H2B L-isoaspartate -> S-adenosyl-L-homocysteine + histone H2B L-isoaspartate alpha-methyl ester [Yan 2013]; no activity with VYP-D-beta-Asp-GA and VYP-L-alpha-Asp-GA [Oda 2015]; S-adenosyl-L-methionine + VYP-D-alpha-Asp-GA -> ? [Oda 2015]; S-adenosyl-L-methionine + VYP-L-beta-Asp-GA -> ? [Oda 2015]; S-adenosyl-L-methionine + DR-Oct-VYPisoDHA -> S-adenosyl-L-homocysteine + DR-Oct-VYPisoD(Me)HA [Kimura 2017]; S-adenosyl-L-methionine + gamma-globulin -> ? [Kim 2018]; S-adenosyl-L-methionine + isoAsp-DSIP -> S-adenosyl-L-homocysteine + isoAsp-alpha-methyl ester-DSIP [Kim 2018]
Cofactors in Homo sapiens: S-adenosyl-L-homocysteine (tightly bound cofactor) [Ryttersgaard 2002, Thapar 2002]; S-adenosyl-L-methionine [Furuchi 2009, Alfaro 2008, Fanelus 2008, Kosugi 2008, Pyun 2009, Cournoyer 2009, Cimmino 2008, Rutherford 2009, Waegner 2008]
Activators (+) in Homo sapiens: CGP3466B [Yan 2013]
Inhibitors (-) in Homo sapiens: 5'-deoxy-5'-methylthioadenosine (partial inhibition) [Ota 1988]; S-adenosylhomocysteine (complete inhibition) [Ota 1988]; 5'-deoxy-5'-methylthioadenosine [Thapar 2002]; S-adenosylhomocysteine [Thapar 2002]; S-adenosyl-L-homocysteine [Furuchi 2010, Kimura 2017]; Nalpha-benzyloxycarbonyl-O-benzyl-L-Asp-Nepsilon-L-Lys-L-Tyr-L-Ala-amide [Kimura 2017]; sinefungin [Kimura 2017]
IC50 in Homo sapiens: 0.00023 mM for sinefungin (pH and temperature not specified in the publication) [Kimura 2017]; 0.0026 mM for Nalpha-benzyloxycarbonyl-O-benzyl-L-Asp-Nepsilon-L-Lys-L-Tyr-L-Ala-amide (pH and temperature not specified in the publication) [Kimura 2017]
KM in Homo sapiens: 0.0004 mM for KASA (isoD) LAKY [Lowenson 1990]; 0.0028 mM for VYP-isoD-CA [Lowenson 1990]; 0.00295 mM for VYP-isoD-DA [Lowenson 1990]; 0.0036 mM for LSH-isoD-GYCL [Lowenson 1990]; 0.0046 mM for YVS-isoD-GCG [Lowenson 1990]; 0.005 mM for WM-isoD-F-NH2 [Lowenson 1990]; 0.0062 mM for VYP-isoD-GA [Lowenson 1990]; 0.017 mM for LSH-isoD-GY-Cya-L [Lowenson 1990]; 0.104 mM for YVS-isoD-G-Cya-G [Lowenson 1990]; 0.175 mM for VYP-isoD-Cya-G [Lowenson 1990]; 0.183 mM for beta-101-lysozyme [Lowenson 1990]; 0.469 mM for YVS-isoD-GDG [Lowenson 1990]; 1.081 mM for native lysozyme [Lowenson 1990]; 0.00358 mM for histidine phosphocarrier protein-1 (isoAsp-38) [Brennan 1994]; 0.0068 mM for VYP-L-isoAsp-GA [Brennan 1994]; 0.0155 mM for YVS-isoAsp-GHG [Brennan 1994]; 0.0229 mM for T1-isoAsp-12 [Brennan 1994]; 0.0274 mM for V2-isoAsp-12 [Brennan 1994]; 0.0975 mM for V4-isoAsp-38 [Brennan 1994]; 0.197 mM for HPr-2 (isoAsp-12,-38) [Brennan 1994]; 0.339 mM for T4-isoAsp-38 [Brennan 1994]; 0.00029 mM for VYP (isoD) HA [Ichikawa 1998]; 0.00052 mM for KASA (isoD) LAKY [Ichikawa 1998, Thapar 2000]; 0.002 mM for S-adenosyl-L-methionine [Ichikawa 1998]; 0.035 mM for ovalbumin [Ichikawa 1998, Thapar 2002]; 0.00029 mM for VYP (isoAsp) HA [Thapar 2000]; 0.0022 mM for S-adenosyl-L-methionine [Thapar 2000, Thapar 2002]; 0.03 mM for ovalbumin [Thapar 2000]; 0.00029 mM for VYP-L-isoAsp-HA (37°C, pH 7.5) [Thapar 2002]; 0.00052 mM for KASA (isoAsp) LAKY [Thapar 2002]; 0.69 mM for N-succinyl-AAVAp-nitroanilide [Thapar 2002]; 2.7 mM for KASA (D-Asp) LAKY [Thapar 2002]; 0.055 mM for 7-nitro-2,1,3-benzoxadiazole-delta sleep-inducing peptide -L-isoaspartate (in 0.1 M sodium phosphate (pH 6.8), 1 mM EGTA, 0.004% (w/v) sodium azide, and 0.16% (v/v) Triton X-100, at 37°C) [Furuchi 2009]; 0.055 mM for 7-nitro-2,1,3-benzoxadiazole-labeled delta sleep-inducing peptide L-isoaspartate (pH not specified in the publication, at 37°C) [Furuchi 2010]
Specific activity in Homo sapiens: 0.00427 µmol/min/mg [Gilbert 1988]; 0.000233 µmol/min/mg [Ota 1988]; 0.021 µmol/min/mg (recombinant enzyme, at 37°C) [Alfaro 2008]; 0.011 µmol/min/mg (using the delta sleep-inducing peptide as the methyl acceptor) [Kosugi 2008]
Function in Homo sapiens: malfunction (PIMT-knockdown cells show significant accumulation of proteins with isomerized residues, compared to control cells) [Kosugi 2008]; physiological function (PIMT repair of abnormal proteins is necessary to maintain normal mitogen-activated protein kinase signaling) [Kosugi 2008]; physiological function (PCMT1 repairs proteins that have been damaged by deamidation of asparagine or isomerization of aspartate, resulting in the spontaneous generation of L-isoaspartyl residues within peptides and proteins during aging) [Pyun 2009]; physiological function (PCMT maintains the functional stability of antiapoptotic proteins, PCMT when overexpressed in endothelial cells is able to prevent apoptosis induced by H2O2 treatment) [Cimmino 2008]; malfunction (silencing enzym expression results in the accumulation of proteins with racemized or isomerized Asp residues. Suppression of enzyme expression leads to epidermal growth factor-stimulated hyperactivation of the MAP-kinase) [Furuchi 2010]; physiological function (protein L-isoaspartyl/D-aspartyl O-methyltransferase is a repair enzyme that initiates the conversion of L-isoaspartyl (or D-Asp) residues to L-aspartyl residues. Isomerization of Asn or Asp residues, and the repair of atypical residues by PIMT plays a role in the posttranslational regulation of protein activity. The repair of abnormal residues by the enzyme is essential for maintenance of the central nervous system) [Furuchi 2010]; malfunction (enzyme depletion upregulates the proapoptotic and checkpoint activation functions of p53) [Lee 2012]; physiological function (the enzyme negatively regulates the tumour suppressor protein p53 by reducing p53 protein levels, thereby suppressing the p53-mediated transcription of target genes. The enzyme destabilizes p53 by enhancing the p53-HDM2 interaction) [Lee 2012]; physiological function (the enzyme acts as a co-activator for estrogen receptor alpha-mediated transcription. Over-expression of the enzyme significantly increases the levels of trefoil factor 1 mRNA in the presence or absence of beta-estradiol) [Park 2012]; physiological function (the enzyme is an inhibitor of hypoxia/reoxygenation-induced activation of mammalian sterile 20-like kinase 1 and cell apoptosis in cardiomyocytes) [Yan 2013]; physiological function (the enzyme plays a critical role in repairing isomerized Asp residues in the cortex of lenses) [Lyon 2018]; physiological function (the enzyme has a protective role for maintenance of mitochondrial morphology in A-549 cells) [Ogasawara 2016]
Function in Homo sapiens: malfunction (enzyme down-regulation in HUVEC cells inhibits both cell migration and tube formation in vitro when stimulated by vascular endothelial growth factor) [Ouanouki 2016]; physiological function (the enzyme is required for vascular endothelial growth factor-dependent endothelial cell migration and tubulogenesis. Enzyme overexpression promotes angiogenic properties in HUVEC cells) [Ouanouki 2016]; malfunction (dopamine-associated enzyme downregulation leads to neuronal cell apoptosis) [Ouazia 2015]; physiological function (enzyme overexpression protects SH-SY5Y cells from cell death and caspase 3 activation upon dopamine treatments. Cells overexpressing enzyme produce significantly less reactive oxygen species despite dopamine treatment) [Ouazia 2015]
Expression in Homo sapiens: down-regulated (down-regulation of PIMT by siRNA strikingly enhances phenylarsine oxide-induced reactive oxygen species) [Fanelus 2008]; 1-chloro-2,4-dinitrobenzene does not affect PIMT expression [Fanelus 2008]; up-regulated (PIMT is about 2fold up-regulated by 0.005 mM phenylarsine oxide in U-87 human astroglioma cells, PIMT up-regulation by phenylarsine oxide is mediated by the reaction with vicinal cysteines, PIMT induction by phenylarsine oxide is dependent on formation of reactive oxygen species, PIMT induction by phenylarsine oxide is inhibited by N-acetyl-L-cysteine and diphenyleneiodonium chloride) [Fanelus 2008]; up-regulated (PIMT is slightly up-regulated by 0.01 mM cycloheximide) [Fanelus 2008]; up-regulated (5 mM valproic acid enhances protein L-isoaspartyl methyltransferase expression about 2fold through glycogen synthase kinase-3/beta-catenin requires 90 kDa ribosomal S6 kinase. Src, c-Raf, MEK1/2 and extracellular-regulated kinase 1/2 abolish the extracellular-regulated kinase 1/2 phosphorylation stimulated by valproic acid, thus preventing PIMT induction by valproic acid) [Cournoyer 2009]; down-regulated (enzyme activity and expression are 50% lower in the hippocampus of epileptic patients) [Furuchi 2010]; up-regulated (CGP3466B upregulates enzyme expression) [Yan 2013]; up-regulated (the enzyme expression is increased in patients with advanced stages of lung adenocarcinoma) [Saito 2016]; down-regulated (enzyme expression is down-regulated at both gene and protein levels by cytosolic dopamine in SH-SY5Y cells) [Ouazia 2015]
Localisation in Homo sapiens: cytosol [Ota 1987, Ota 1988, Ingrosso 1989, Fu 1991, Boivin 1995, Mudgett 1996, Ichikawa 1998, DeVry 1999, Niewmierzycka 1999, Thapar 2000, Lowenson 2001, Park 2012]; cytoplasm [Boivin 1995, Thapar 2000]; nucleus [Park 2012]; mitochondrion [Ogasawara 2016]
Source tissue in Homo sapiens: brain [Johnson 1985, Ota 1987, Gilbert 1988, Ota 1988, Ingrosso 1989, Lowenson 1990, Fu 1991, Ingrosso 1991, Boivin 1995, O'Connor 1998, DeVry 1999, Niewmierzycka 1999, Thapar 2000, Lowenson 2001, Lapointe 2005]; erythrocyte [Johnson 1985, Ota 1987, Gilbert 1988, Ota 1988, Ingrosso 1989, Lowenson 1990, Fu 1991, Ingrosso 1991, Boivin 1995, Ichikawa 1998, DeVry 1999, Thapar 2000, Lowenson 2001]; blood [Gilbert 1988, Ota 1988, Boivin 1995, DeVry 1999, Thapar 2000, Pyun 2009]; placenta [Ingrosso 1991]; kidney [Boivin 1995, Lowenson 2001]; anaplastic astrocytoma cell (69% reduced PIMT expression as compared to normal brains) [Lapointe 2005]; astrocytoma cell (enzyme expression and enzyme activity are significantly decreased in all grades of tumors, 76% reduced PIMT expression in pilocytic astrocytomas (grade I), 46% reduced PIMT expression in astrocytomas (grade II), 69% reduced PIMT expression in anaplastic astrocytomas (grade III), 80% reduced PIMT expression in glioblastomas (grade IV) as compared to normal brains) [Lapointe 2005]; astrocytoma cell (enzyme expression and enzyme activity are significantly decreased in all grades of tumors, 76% reduced PIMT expression in pilocytic astrocytomas (grade I), 46% reduced PIMT expression in astrocytomas (grade II), 69% reduced PIMT expression in anaplastic astrocytomas (grade III)) [Lapointe 2005]; glioblastoma cell (80% reduced PIMT expression as compared to normal brains) [Lapointe 2005]; pilocytic astrocytoma cell (76% reduced PIMT expression as compared to normal brain) [Lapointe 2005]; astrocytoma cell line (treatment of astrocytoma cells (U-87) with direct pharmacological GSK-3 inhibitors stimulate PIMT expression (2fold). Results demonstrate regulation of PIMT expression by GSK-3 inhibitor lithium at both the transcriptional and the translational levels. Inhibition by siRNA of GSK-3 and beta-catenin modulates expression of the PIMT in accordance with GSK-3 pharmacological inhibition. Valproic acid up-regulates phospho-GSK-3b (Ser9), beta-catenin and PIMT levels similarly to lithium) [Lamarre 2008]; HEK-293 cell [Furuchi 2009, Kosugi 2008, Furuchi 2010]; U-87MG cell [Fanelus 2008, Cournoyer 2009]; SH-SY5Y cell [Cournoyer 2009, Ouazia 2015]; MCF-7 cell [Park 2012]; cardiomyocyte [Yan 2013]; lens cortex (the enzyme is more prevalent in the lens cortex than the nucleus) [Lyon 2018]; lens nucleus [Lyon 2018]; A-549 cell [Ogasawara 2016]; lung adenocarcinoma cell [Saito 2016]; HUVEC cell [Ouanouki 2016]
Source tissue in Homo sapiens: neuroblastoma cell [Ouazia 2015]
Variants in Homo sapiens: D83F (negative dominant mutant) [Cimmino 2008]; D83V (negative dominant mutant) [Cimmino 2008]; V119I (the variant enzyme has lower activity and thermal stability but about 30% increased affinity for endogenous substrates compared to the I119I variant) [Rutherford 2009]; G88A (catalytically inactive) [Park 2012]; D83V (inactive) [Ouanouki 2016]; D83V (catalytically inactive) [Ouazia 2015]; A150V (the mutant shows 64% loss of activity compared to the wild type activity) [Kim 2018]; A65V (the mutant shows 11% loss of activity compared to the wild type activity) [Kim 2018]; A7P (the mutant shows 34% of wild type catalytic efficiency) [Kim 2018]; F72L (the mutant shows 67% of wild type catalytic efficiency) [Kim 2018]; I58V (the mutant shows 60% of wild type catalytic efficiency) [Kim 2018]; L191S (the mutant shows 72% loss of activity compared to the wild type activity) [Kim 2018]; P174H (the mutant shows 61% loss of activity compared to the wild type activity) [Kim 2018]; R36A (the mutant shows near complete loss of activity (<1%)) [Kim 2018]; R36C (the mutant shows near complete loss of activity (<1%)) [Kim 2018]; R36K (the mutant shows near complete loss of activity (4.6%)) [Kim 2018]
Subunits in Homo sapiens: monomer (1 * 26500, isoenzyme I and II, SDS-PAGE) [Gilbert 1988]; monomer (1 * 26500, SDS-PAGE) [Ingrosso 1989]; monomer (1 + 25000) [Ingrosso 1991]; monomer [Ichikawa 1998, Thapar 2000]; x * 28000, SDS-PAGE [Ogasawara 2016]; x * 30000, SDS-PAGE [Kim 2018]
Molecular weight in Homo sapiens: 26500 Da (SDS-PAGE) [Gilbert 1988, Ingrosso 1989]; 25000 Da (gel filtration) [Ota 1988, Ingrosso 1989]; 27000 Da [Ota 1988]; 28000 Da (SDS-PAGE) [Ota 1988, Thapar 2000]; 24580 Da (amino acid sequence) [Ingrosso 1989]; 25000 Da [Ingrosso 1991]; 24500 Da (amino acid sequence) [Boivin 1995]; 27000 Da (SDS-PAGE) [Boivin 1995]
Temperature optimum in Homo sapiens: 55 °C (recombinant enzyme, expressed in E. coli) [Thapar 2001]
Temperature range in Homo sapiens: 25-65 °C [Thapar 2001]
Thermal stability in Homo sapiens: 37-50 °C [DeVry 1999]; 57.6 °C (melting temperature) [Kim 2018]
Stability in Homo sapiens: the Ile isoform of PCMT is more stable, but the Val isoform has a 30% higher affinity for protein substrates [Pyun 2009]

References:
[Johnson 1985] Johnson, B.A.; Aswad, D.W. Enzymatic protein carboxyl methylation at physiological pH: cyclic imide formation explains rapid methyl turnover (1985), Biochemistry, 24, 2581-2586.
[Ota 1987] Ota, I.M.; Ding, L.; Clarke, S. Methylation at specific altered aspartyl and asparaginyl residues in glucagon by the erythrocyte protein carboxyl methyltransferase (1987), J. Biol. Chem., 262, 8522-8531.
[Gilbert 1988] Gilbert, J.M.; Fowler, A.; Bleibaum, J.; Clarke, S. Purification of homologous protein carboxyl methyltransferase isozymes from human and bovine erythrocytes (1988), Biochemistry, 27, 5227-5233.
[Ota 1988] Ota, I.M.; Gilbert, J.M.; Clarke, S. Two major isozymes of the protein D-aspartyl/L-isoaspartyl methyltransferase from human erythrocytes (1988), Biochem. Biophys. Res. Commun., 151, 1136-1143.
[Ingrosso 1989] Ingrosso, D.; Fowler, A.V.; Bleibaum, J.; Clarke, S. Sequence of the D-aspartyl/L-isoaspartyl protein methyltransferase from human erythrocytes. Common sequence motifs for protein, DNA, RNA, and small molecule S-adenosylmethionine-dependent methyltransferases (1989), J. Biol. Chem., 264, 20131-20139.
[Lowenson 1990] Lowenson, J.D.; Clarke, S. Identification of isoaspartyl-containing sequences in peptides and proteins that are usually poor substrates for the class II protein carboxyl methyltransferase (1990), J. Biol. Chem., 265, 3106-3110.
[Fu 1991] Fu, J.C.; Ding, L.; Clarke, S. Purification, gene cloning, and sequence analysis of an L-isoaspartyl protein carboxyl methyltransferase from Escherichia coli [published erratum appears in J Biol Chem 1992 Jun 5;267(16):11660] (1991), J. Biol. Chem., 266, 14562-14572.
[Ingrosso 1991] Ingrosso, D.; Kagan, R.M.; Clarke, S. Distinct C-terminal sequences of isozymes I and II of the human erythrocyte L-isoaspartyl/D-aspartyl protein methyltransferase [published erratum appears in Biochem Biophys Res Commun 1991 Apr 15;176(1):549] (1991), Biochem. Biophys. Res. Commun., 175, 351-358.
[Brennan 1994] Brennan, T.V.; Anderson, J.W.; Jia, Z.; Waygood, E.B.; Clarke, S. Repair of spontaneously deamidated HPr phosphocarrier protein catalyzed by the L-isoaspartate-(D-aspartate) O-methyltransferase (1994), J. Biol. Chem., 269, 24586-24595.
[Boivin 1995] Boivin, D.; Bilodeau, D.; Beliveau, R. Immunochemical characterization of L-isoaspartyl-protein carboxyl methyltransferase from mammalian tissues (1995), Biochem. J., 309, 993-998.
[Mudgett 1996] Mudgett, M.B.; Clarke, S. A distinctly regulated protein repair L-isoaspartylmethyltransferase from Arabidopsis thaliana (1996), Plant Mol. Biol., 30, 723-737.
[Ichikawa 1998] Ichikawa, J.K.; Clarke, S. A highly active protein repair enzyme from an extreme thermophile: the L-isoaspartyl methyltransferase from Thermotoga maritima (1998), Arch. Biochem. Biophys., 358, 222-231.
[O'Connor 1998] O'Connor, M.B.; O'Connor, C.M. Complex interactions of the protein L-isoaspartyl methyltransferase and calmodulin revealed with the yeast two-hybrid system (1998), J. Biol. Chem., 273, 12909-12913.
[DeVry 1999] DeVry, C.G.; Clarke, S. Polymorphic forms of the protein L-isoaspartate (D-aspartate) O-methyltransferase involved in the repair of age-damaged proteins (1999), J. Hum. Genet., 44, 275-288.
[Niewmierzycka 1999] Niewmierzycka, A.; Clarke, S. Do damaged proteins accumulate in Caenorhabditis elegans L-isoaspartate methyltransferase (pcm-1) deletion mutants? (1999), Arch. Biochem. Biophys., 364, 209-218.
[Thapar 2000] Thapar, N.; Clarke, S. Expression, Purification, and Characterization of the Protein Repair L-Isoaspartyl Methyltransferase from Arabidopsis thaliana (2000), Protein Expr. Purif., 20, 237-251.
[Lowenson 2001] Lowenson, J.D.; Kim, E.; Young, S.G.; Clarke, S. Limited accumulation of damaged proteins in L-isoaspartyl (D-aspartyl) O-methyltransferase-deficient mice (2001), J. Biol. Chem., 276, 20695-20702.
[Thapar 2001] Thapar, N.; Kim, A.K.; Clarke, S. Distinct patterns of expression but similar biochemical properties of protein L-isoaspartyl methyltransferase in higher plants (2001), Plant Physiol., 125, 1023-1035.
[Ryttersgaard 2002] Ryttersgaard, C.; Griffith, S.C.; Sawaya, M.R.; MacLaren, D.C.; Clarke, S.; Yeates, T.O. Crystal structure of human L-isoaspartyl methyltransferase (2002), J. Biol. Chem., 277, 10642-10646.
[Smith 2002] Smith, C.D.; Carson, M.; Friedman, A.M.; Skinner, M.M.; Delucas, L.; Chantalat, L.; Weise, L.; Shirasawa, T.; Chattopadhyay, D. Crystal structure of human L-isoaspartyl-O-methyltransferase with S-adenosyl homocysteine at 1.6-.ANG. resolution and modeling of an isoaspartyl-containing peptide at the active site (2002), Protein Sci., 11, 625-635.
[Thapar 2002] Thapar, N.; Griffith, S.C.; Yeates, T.O.; Clarke, S. Protein repair methyltransferase from the hyperthermophilic archaeon Pyrococcus furiosus: unusual methyl-accepting affinity for D-aspartyl and N-succinyl-containing peptides (2002), J. Biol. Chem., 277, 1058-1065.
[Lapointe 2005] Lapointe, M.; Lanthier, J.; Moumdjian, R.; Regina, A.; Desrosiers, R.R. Expression and activity of L-isoaspartyl methyltransferase decrease in stage progression of human astrocytic tumors (2005), Mol. Brain Res., 135, 93-103.
[Lamarre 2008] Lamarre, M.; Desrosiers, R.R. Up-regulation of protein L-isoaspartyl methyltransferase expression by lithium is mediated by glycogen synthase kinase-3 inactivation and beta-catenin stabilization (2008), Neuropharmacology, 55, 669-676.
[Furuchi 2009] Furuchi, T.; Kosugi, S.; Ohno, K.; Egawa, T.; Sekine, M.; Katane, M.; Homma, H. High-performance liquid chromatographic method to measure protein L-isoaspartyl/D-aspartyl O-methyltransferase activity in cell lysates (2009), Anal. Biochem., 384, 207-212.
[Alfaro 2008] Alfaro, J.F.; Gillies, L.A.; Sun, H.G.; Dai, S.; Zang, T.; Klaene, J.J.; Kim, B.J.; Lowenson, J.D.; Clarke, S.G.; Karger, B.L.; Zhou, Z.S. Chemo-enzymatic detection of protein isoaspartate using protein isoaspartate methyltransferase and hydrazine trapping (2008), Anal. Chem., 80, 3882-3889.
[Fanelus 2008] Fanelus, I.; Desrosiers, R.R. Reactive oxygen species generated by thiol-modifying phenylarsine oxide stimulate the expression of protein L-isoaspartyl methyltransferase (2008), Biochem. Biophys. Res. Commun., 371, 203-208.
[Kosugi 2008] Kosugi, S.; Furuchi, T.; Katane, M.; Sekine, M.; Shirasawa, T.; Homma, H. Suppression of protein L-isoaspartyl (D-aspartyl) methyltransferase results in hyperactivation of EGF-stimulated MEK-ERK signaling in cultured mammalian cells (2008), Biochem. Biophys. Res. Commun., 371, 22-27.
[Pyun 2009] Pyun, J.A.; Kang, H.; Lee, S.K.; Kim, M.H.; Kwack, K. Association between polymorphisms in the protein L-isoaspartate (D-aspartate) O-methyltransferase gene and premature ovarian failure (2009), Fertil. Steril., 91, 1362-1365.
[Cournoyer 2009] Cournoyer, P.; Desrosiers, R.R. Valproic acid enhances protein L-isoaspartyl methyltransferase expression by stimulating extracellular signal-regulated kinase signaling pathway (2009), Neuropharmacology, 56, 839-848.
[Cimmino 2008] Cimmino, A.; Capasso, R.; Muller, F.; Sambri, I.; Masella, L.; Raimo, M.; De Bonis, M.L.; DAngelo, S.; Zappia, V.; Galletti, P.; Ingrosso, D. Protein isoaspartate methyltransferase prevents apoptosis induced by oxidative stress in endothelial cells: role of Bcl-Xl deamidation and methylation (2008), PLoS ONE, 3, e3258.
[Rutherford 2009] Rutherford, K.; Daggett, V. The V119I polymorphism in protein L-isoaspartate O-methyltransferase alters the substrate-binding interface (2009), Protein Eng. Des. Sel., 22, 713-721.
[Waegner 2008] Waegner, A.M.; Cloos, P.; Bergholdt, R.; Eising, S.; Brorsson, C.; Stalhut, M.; Christgau, S.; Nerup, J.; Pociot, F. Posttranslational protein modifications in type 1 diabetes - Genetic studies with PCMT1, the repair enzyme protein isoaspartate methyltransferase (PIMT) encoding gene (2008), Rev. Diabet. Stud., 5, 225-231.
[Liu 2012] Liu, M.; Cheetham, J.; Cauchon, N.; Ostovic, J.; Ni, W.; Ren, D.; Zhou, Z.S. Protein isoaspartate methyltransferase-mediated 18O-labeling of isoaspartic acid for mass spectrometry analysis (2012), Anal. Chem., 84, 1056-1062.
[Furuchi 2010] Furuchi, T.; Sakurako, K.; Katane, M.; Sekine, M.; Homma, H. The role of protein L-isoaspartyl/D-aspartyl O-methyltransferase (PIMT) in intracellular signal transduction (2010), Chem. Biodivers., 7, 1337-1348.
[Lee 2012] Lee, J.C.; Kang, S.U.; Jeon, Y.; Park, J.W.; You, J.S.; Ha, S.W.; Bae, N.; Lubec, G.; Kwon, S.H.; Lee, J.S.; Cho, E.J.; Han, J.W. Protein L-isoaspartyl methyltransferase regulates p53 activity (2012), Nat. Commun., 3, 927.
[Dutta 2012] Dutta, T.; Banerjee, S.; Soren, D.; Lahiri, S.; Sengupta, S.; Rasquinha, J.A.; Ghosh, A.K. Regulation of enzymatic activity by deamidation and their subsequent repair by protein L-isoaspartyl methyl transferase (2012), Appl. Biochem. Biotechnol., 168, 2358-2375.
[Park 2012] Park, J.W.; Lee, J.C.; Ha, S.W.; Bang, S.Y.; Park, E.K.; Yi, S.A.; Lee, M.G.; Kim, D.S.; Nam, K.H.; Yoo, J.H.; Kwon, S.H.; Han, J.W. Requirement of protein L-isoaspartyl O-methyltransferase for transcriptional activation of trefoil factor 1 (TFF1) gene by estrogen receptor alpha (2012), Biochem. Biophys. Res. Commun., 420, 223-229.
[Yan 2013] Yan, G.; Qin, Q.; Yi, B.; Chuprun, K.; Sun, H.; Huang, S.; Sun, J. Protein-L-isoaspartate (D-aspartate) O-methyltransferase protects cardiomyocytes against hypoxia induced apoptosis through inhibiting proapoptotic kinase Mst1 (2013), Int. J. Cardiol., 168, 3291-3299.
[Oda 2015] Oda, A.; Noji, I.; Fukuyoshi, S.; Takahashi, O. Prediction of binding modes between protein L-isoaspartyl (D-aspartyl) O-methyltransferase and peptide substrates including isomerized aspartic acid residues using in silico analytic methods for the substrate screening (2015), J. Pharm. Biomed. Anal., 116, 116-122.
[Biterge 2014] Biterge, B.; Richter, F.; Mittler, G.; Schneider, R. Methylation of histone H4 at aspartate 24 by protein L-isoaspartate O-methyltransferase (PCMT1) links histone modifications with protein homeostasis (2014), Sci. Rep., 4, 6674.
[Kimura 2017] Kimura, Y.; Komatsu, T.; Yanagi, K.; Hanaoka, K.; Ueno, T.; Terai, T.; Kojima, H.; Okabe, T.; Nagano, T.; Urano, Y. Development of chemical tools to monitor and control isoaspartyl peptide methyltransferase activity (2017), Angew. Chem. Int. Ed. Engl., 56, 153-157 .
[Lyon 2018] Lyon, Y.A.; Sabbah, G.M.; Julian, R.R. Differences in alpha-crystallin isomerization reveal the activity of protein isoaspartyl methyltransferase (PIMT) in the nucleus and cortex of human lenses (2018), Exp. Eye Res., 171, 131-141 .
[Ogasawara 2016] Ogasawara, M.; Otani, M.; Takano, M.; Shudou, M.; Inaba, Y.; Nirasawa, S.; Takahashi, S.; Kiyoi, T.; Tanaka, Y.; Kameda, K.; Kunugita, N.; Maeyama, K.; Sano, K.; Yamashita, M.; Yamauchi, K. The protective role of protein L-isoaspartyl (D-aspartate) O-methyltransferase for maintenance of mitochondrial morphology in A549 cell (2016), Exp. Lung Res., 42, 245-262 .
[Saito 2016] Saito, H.; Yamashita, M.; Ogasawara, M.; Yamada, N.; Niisato, M.; Tomoyasu, M.; Deguchi, H.; Tanita, T.; Ishida, K.; Sugai, T.; Yamauchi, K. Chaperone protein L-isoaspartate (D-aspartyl) O-methyltransferase as a novel predictor of poor prognosis in lung adenocarcinoma (2016), Hum. Pathol., 50, 1-10 .
[Ouanouki 2016] Ouanouki, A.; Desrosiers, R.R. The enzyme L-isoaspartyl (D-aspartyl) methyltransferase is required for VEGF-dependent endothelial cell migration and tubulogenesis (2016), Mol. Cell. Biochem., 413, 37-46 .
[Ouazia 2015] Ouazia, D.; Levros, L.C.; Rassart, E.; Desrosiers, R.R. The protein L-isoaspartyl (D-aspartyl) methyltransferase protects against dopamine-induced apoptosis in neuroblastoma SH-SY5Y cells (2015), Neuroscience, 295, 139-150 .
[Kim 2018] Kim, J.; Chen, B.; Bru, J.L.; Huynh, E.; Momen, M.; Aswad, D.W. New findings on SNP variants of human protein L-isoaspartyl methyltransferase that affect catalytic activity, thermal stability, and aggregation (2018), PLoS ONE, 13, e0198266 .